Regulon: YALI0_D24860g regulon
Organism: Yarrowia lipolytica CLIB122
Source: YEASTRACT+
Targets: 1541 genes: 0 with DNA binding evidence, 1541 with expression evidence, 0 with both
Sign: positive means that the factor raises the gene's expression
Systematic name: YALI0_D24860g

RNA-seq analysis - WT vs TF Deletion (indirect evidence; PMID 41042060). Strain PO1a. Condition: Grown in liquid YNB-GlcNAc medium (6.7 g/L yeast nitrogen base without amino acid, 1% GlcNAc) supplemented with 20 mg/L uracil at 30°C and collected at an OD600 of ~ 0.8. Transcription factor gene deletion. Genes negatively regulated (909):
YALI0_A00110g, YALI0_A00176g, YALI0_A00352g, YALI0_A00374g, YALI0_A01023g, YALI0_A01826g, YALI0_A02244g, YALI0_A02266g, YALI0_A02288g, YALI0_A02332g, YALI0_A03817g, YALI0_A03949g, YALI0_A03993g, YALI0_A04609g, YALI0_A05885g, YALI0_A05951g, YALI0_A06589g, YALI0_A07447g, YALI0_A07623g, YALI0_A08041g, YALI0_A08151g, YALI0_A08360g, YALI0_A08426g, YALI0_A08558g, YALI0_A09383g,
YALI0_A09405g, YALI0_A09592g, YALI0_A10120g, YALI0_A10659g, YALI0_A10681g, YALI0_A10703g, YALI0_A12001g, YALI0_A12111g, YALI0_A12573g, YALI0_A12705g, YALI0_A13079g, YALI0_A14212g, YALI0_A14476g, YALI0_A14608g, YALI0_A15125g, YALI0_A15774g, YALI0_A16214g, YALI0_A16379g, YALI0_A17171g, YALI0_A17490g, YALI0_A17919g, YALI0_A18183g, YALI0_A18271g, YALI0_A18403g, YALI0_A18469g,
YALI0_A18524g, YALI0_A18700g, YALI0_A19250g, YALI0_A19536g, YALI0_A19580g, YALI0_A19734g, YALI0_A19998g, YALI0_A20273g, YALI0_A20328g, YALI0_A20350g, YALI0_A20438g, YALI0_A20548g, YALI0_A20636g, YALI0_A20790g, YALI0_A20834g, YALI0_A20944g, YALI0_A21120g, YALI0_A21439g, YALI0_B00154g, YALI0_B00660g, YALI0_B00814g, YALI0_B00946g, YALI0_B00990g, YALI0_B01188g, YALI0_B01342g,
YALI0_B01430g, YALI0_B01848g, YALI0_B02266g, YALI0_B03278g, YALI0_B03344g, YALI0_B03498g, YALI0_B03542g, YALI0_B03630g, YALI0_B04290g, YALI0_B04466g, YALI0_B04488g, YALI0_B04510g, YALI0_B05148g, YALI0_B05368g, YALI0_B05434g, YALI0_B06028g, YALI0_B06248g, YALI0_B06369g, YALI0_B06391g, YALI0_B06512g, YALI0_B06688g, YALI0_B06776g, YALI0_B06853g, YALI0_B07117g, YALI0_B07601g,
YALI0_B07755g, YALI0_B08096g, YALI0_B08140g, YALI0_B08184g, YALI0_B08338g, YALI0_B08558g, YALI0_B08712g, YALI0_B09009g, YALI0_B09361g, YALI0_B09427g, YALI0_B09955g, YALI0_B09977g, YALI0_B09991g, YALI0_B10153g, YALI0_B10340g, YALI0_B10384g, YALI0_B10736g, YALI0_B10758g, YALI0_B10780g, YALI0_B10956g, YALI0_B11506g, YALI0_B11880g, YALI0_B12188g, YALI0_B12342g, YALI0_B12430g,
YALI0_B12540g, YALI0_B12562g, YALI0_B12584g, YALI0_B12606g, YALI0_B12980g, YALI0_B13222g, YALI0_B13332g, YALI0_B13354g, YALI0_B13508g, YALI0_B13662g, YALI0_B13904g, YALI0_B13992g, YALI0_B14014g, YALI0_B14179g, YALI0_B14201g, YALI0_B14443g, YALI0_B14487g, YALI0_B14509g, YALI0_B14597g, YALI0_B14685g, YALI0_B14949g, YALI0_B15180g, YALI0_B15246g, YALI0_B15290g, YALI0_B15400g,
YALI0_B15510g, YALI0_B15576g, YALI0_B15642g, YALI0_B16324g, YALI0_B16412g, YALI0_B16478g, YALI0_B16522g, YALI0_B16544g, YALI0_B16654g, YALI0_B16676g, YALI0_B16874g, YALI0_B16896g, YALI0_B17292g, YALI0_B17446g, YALI0_B17490g, YALI0_B17556g, YALI0_B17754g, YALI0_B17864g, YALI0_B17886g, YALI0_B17930g, YALI0_B18018g, YALI0_B18194g, YALI0_B18260g, YALI0_B18304g, YALI0_B18348g,
YALI0_B18414g, YALI0_B18524g, YALI0_B18759g, YALI0_B18788g, YALI0_B18986g, YALI0_B19184g, YALI0_B19228g, YALI0_B19448g, YALI0_B19470g, YALI0_B19492g, YALI0_B19558g, YALI0_B19602g, YALI0_B19756g, YALI0_B19800g, YALI0_B19998g, YALI0_B20064g, YALI0_B20262g, YALI0_B20900g, YALI0_B20922g, YALI0_B21054g, YALI0_B21538g, YALI0_B21582g, YALI0_B21714g, YALI0_B21780g, YALI0_B21890g,
YALI0_B22066g, YALI0_B22176g, YALI0_B22220g, YALI0_B22484g, YALI0_B22792g, YALI0_B22814g, YALI0_B23034g, YALI0_C00187g, YALI0_C00209g, YALI0_C00253g, YALI0_C00275g, YALI0_C00407g, YALI0_C00451g, YALI0_C00539g, YALI0_C00869g, YALI0_C01067g, YALI0_C01199g, YALI0_C01375g, YALI0_C01738g, YALI0_C02057g, YALI0_C02387g, YALI0_C02409g, YALI0_C02607g, YALI0_C02717g, YALI0_C03135g,
YALI0_C03564g, YALI0_C03696g, YALI0_C03806g, YALI0_C04026g, YALI0_C04158g, YALI0_C04389g, YALI0_C04455g, YALI0_C04587g, YALI0_C04774g, YALI0_C05324g, YALI0_C05511g, YALI0_C05687g, YALI0_C05709g, YALI0_C05951g, YALI0_C06259g, YALI0_C06424g, YALI0_C06460g, YALI0_C06490g, YALI0_C06578g, YALI0_C06622g, YALI0_C06732g, YALI0_C06908g, YALI0_C07194g, YALI0_C07348g, YALI0_C07436g,
YALI0_C07634g, YALI0_C07678g, YALI0_C07777g, YALI0_C07821g, YALI0_C08220g, YALI0_C08591g, YALI0_C08855g, YALI0_C08965g, YALI0_C09614g, YALI0_C10208g, YALI0_C10450g, YALI0_C11407g, YALI0_C11836g, YALI0_C12034g, YALI0_C12364g, YALI0_C12496g, YALI0_C13574g, YALI0_C13750g, YALI0_C13882g, YALI0_C14146g, YALI0_C14168g, YALI0_C14476g, YALI0_C14586g, YALI0_C14630g, YALI0_C14718g,
YALI0_C14740g, YALI0_C14762g, YALI0_C14784g, YALI0_C15004g, YALI0_C15026g, YALI0_C15114g, YALI0_C15136g, YALI0_C15268g, YALI0_C15422g, YALI0_C15444g, YALI0_C15488g, YALI0_C15873g, YALI0_C15939g, YALI0_C16181g, YALI0_C16500g, YALI0_C16643g, YALI0_C16951g, YALI0_C16995g, YALI0_C17303g, YALI0_C17545g, YALI0_C17655g, YALI0_C17853g, YALI0_C18263g, YALI0_C18491g, YALI0_C19019g,
YALI0_C19063g, YALI0_C19151g, YALI0_C19338g, YALI0_C19558g, YALI0_C19800g, YALI0_C20053g, YALI0_C20207g, YALI0_C20669g, YALI0_C20691g, YALI0_C20801g, YALI0_C21087g, YALI0_C21340g, YALI0_C21384g, YALI0_C21406g, YALI0_C21472g, YALI0_C21758g, YALI0_C21912g, YALI0_C22385g, YALI0_C22660g, YALI0_C22682g, YALI0_C22748g, YALI0_C22858g, YALI0_C22990g, YALI0_C23034g, YALI0_C23298g,
YALI0_C23386g, YALI0_C23452g, YALI0_C23474g, YALI0_C23518g, YALI0_C23617g, YALI0_C23661g, YALI0_C23705g, YALI0_C23815g, YALI0_C23925g, YALI0_C24354g, YALI0_D00132g, YALI0_D00176g, YALI0_D00319g, YALI0_D00407g, YALI0_D00627g, YALI0_D00781g, YALI0_D00825g, YALI0_D00935g, YALI0_D00979g, YALI0_D01045g, YALI0_D01111g, YALI0_D01221g, YALI0_D01463g, YALI0_D01716g, YALI0_D01738g,
YALI0_D01936g, YALI0_D02277g, YALI0_D02607g, YALI0_D02673g, YALI0_D02761g, YALI0_D03245g, YALI0_D03333g, YALI0_D03982g, YALI0_D04048g, YALI0_D04136g, YALI0_D04158g, YALI0_D04202g, YALI0_D04224g, YALI0_D04400g, YALI0_D04466g, YALI0_D04785g, YALI0_D04851g, YALI0_D04873g, YALI0_D05005g, YALI0_D05041g, YALI0_D05379g, YALI0_D05665g, YALI0_D06149g, YALI0_D06193g, YALI0_D06479g,
YALI0_D06864g, YALI0_D07150g, YALI0_D07436g, YALI0_D07524g, YALI0_D07612g, YALI0_D07656g, YALI0_D07810g, YALI0_D07986g, YALI0_D08206g, YALI0_D08250g, YALI0_D08360g, YALI0_D08756g, YALI0_D09042g, YALI0_D09185g, YALI0_D09317g, YALI0_D09333g, YALI0_D09339g, YALI0_D09361g, YALI0_D09669g, YALI0_D10043g, YALI0_D10417g, YALI0_D10835g, YALI0_D10879g, YALI0_D10923g, YALI0_D10945g,
YALI0_D10989g, YALI0_D11088g, YALI0_D11374g, YALI0_D11726g, YALI0_D11836g, YALI0_D11924g, YALI0_D12078g, YALI0_D12100g, YALI0_D12166g, YALI0_D12232g, YALI0_D12408g, YALI0_D12628g, YALI0_D13156g, YALI0_D13552g, YALI0_D13574g, YALI0_D13640g, YALI0_D13662g, YALI0_D13904g, YALI0_D14366g, YALI0_D14498g, YALI0_D14872g, YALI0_D14916g, YALI0_D15026g, YALI0_D15136g, YALI0_D15378g,
YALI0_D15422g, YALI0_D15488g, YALI0_D15642g, YALI0_D15928g, YALI0_D16159g, YALI0_D16181g, YALI0_D16929g, YALI0_D17006g, YALI0_D17182g, YALI0_D17292g, YALI0_D17600g, YALI0_D17622g, YALI0_D17732g, YALI0_D17798g, YALI0_D17842g, YALI0_D17864g, YALI0_D18128g, YALI0_D18249g, YALI0_D18359g, YALI0_D18502g, YALI0_D18722g, YALI0_D19316g, YALI0_D19492g, YALI0_D19602g, YALI0_D19756g,
YALI0_D19866g, YALI0_D20152g, YALI0_D20174g, YALI0_D20306g, YALI0_D20394g, YALI0_D20548g, YALI0_D20680g, YALI0_D21010g, YALI0_D21670g, YALI0_D22286g, YALI0_D22440g, YALI0_D22660g, YALI0_D22825g, YALI0_D22913g, YALI0_D23265g, YALI0_D23287g, YALI0_D23386g, YALI0_D23661g, YALI0_D23749g, YALI0_D23903g, YALI0_D23925g, YALI0_D24035g, YALI0_D24079g, YALI0_D24123g, YALI0_D24233g,
YALI0_D24277g, YALI0_D24365g, YALI0_D24830g, YALI0_D25124g, YALI0_D25168g, YALI0_D25322g, YALI0_D25388g, YALI0_D25476g, YALI0_D25586g, YALI0_D25630g, YALI0_D25916g, YALI0_D25938g, YALI0_D26147g, YALI0_D26411g, YALI0_D26532g, YALI0_D26730g, YALI0_D26818g, YALI0_D26994g, YALI0_D27258g, YALI0_D27280g, YALI0_E00176g, YALI0_E00462g, YALI0_E00528g, YALI0_E00660g, YALI0_E00726g,
YALI0_E00748g, YALI0_E00836g, YALI0_E00968g, YALI0_E00990g, YALI0_E01100g, YALI0_E01210g, YALI0_E01232g, YALI0_E01298g, YALI0_E01386g, YALI0_E01430g, YALI0_E01518g, YALI0_E01606g, YALI0_E01650g, YALI0_E01694g, YALI0_E01782g, YALI0_E02156g, YALI0_E02178g, YALI0_E02200g, YALI0_E02442g, YALI0_E02728g, YALI0_E03102g, YALI0_E03124g, YALI0_E03146g, YALI0_E03366g, YALI0_E03388g,
YALI0_E03410g, YALI0_E03476g, YALI0_E03564g, YALI0_E03872g, YALI0_E04114g, YALI0_E04268g, YALI0_E04334g, YALI0_E04356g, YALI0_E04400g, YALI0_E04532g, YALI0_E04620g, YALI0_E04675g, YALI0_E04763g, YALI0_E04961g, YALI0_E05203g, YALI0_E05357g, YALI0_E05423g, YALI0_E05555g, YALI0_E05665g, YALI0_E05819g, YALI0_E06105g, YALI0_E06171g, YALI0_E06545g, YALI0_E06699g, YALI0_E06765g,
YALI0_E06809g, YALI0_E06897g, YALI0_E07601g, YALI0_E07898g, YALI0_E07920g, YALI0_E08085g, YALI0_E08162g, YALI0_E08756g, YALI0_E08888g, YALI0_E08932g, YALI0_E09020g, YALI0_E09306g, YALI0_E09757g, YALI0_E09977g, YALI0_E10087g, YALI0_E10329g, YALI0_E10505g, YALI0_E10593g, YALI0_E10747g, YALI0_E11187g, YALI0_E11319g, YALI0_E11825g, YALI0_E11869g, YALI0_E12089g, YALI0_E12111g,
YALI0_E12155g, YALI0_E12199g, YALI0_E12243g, YALI0_E12287g, YALI0_E12331g, YALI0_E12639g, YALI0_E12705g, YALI0_E13728g, YALI0_E14014g, YALI0_E14234g, YALI0_E14509g, YALI0_E14597g, YALI0_E14729g, YALI0_E14817g, YALI0_E14949g, YALI0_E14971g, YALI0_E15015g, YALI0_E15466g, YALI0_E15642g, YALI0_E15862g, YALI0_E16016g, YALI0_E16258g, YALI0_E16324g, YALI0_E16368g, YALI0_E16434g,
YALI0_E16577g, YALI0_E16819g, YALI0_E16841g, YALI0_E16929g, YALI0_E16973g, YALI0_E17127g, YALI0_E17193g, YALI0_E17589g, YALI0_E17677g, YALI0_E18007g, YALI0_E18304g, YALI0_E18326g, YALI0_E18348g, YALI0_E18612g, YALI0_E18700g, YALI0_E18832g, YALI0_E18920g, YALI0_E18942g, YALI0_E18964g, YALI0_E19250g, YALI0_E19294g, YALI0_E19360g, YALI0_E19382g, YALI0_E19404g, YALI0_E20207g,
YALI0_E20405g, YALI0_E20427g, YALI0_E20537g, YALI0_E20713g, YALI0_E20823g, YALI0_E20911g, YALI0_E20999g, YALI0_E21197g, YALI0_E21241g, YALI0_E21780g, YALI0_E22066g, YALI0_E22374g, YALI0_E22396g, YALI0_E22605g, YALI0_E22803g, YALI0_E23287g, YALI0_E23342g, YALI0_E23430g, YALI0_E23452g, YALI0_E23474g, YALI0_E23606g, YALI0_E23628g, YALI0_E23749g, YALI0_E23859g, YALI0_E23925g,
YALI0_E24035g, YALI0_E24277g, YALI0_E24673g, YALI0_E24761g, YALI0_E24849g, YALI0_E24937g, YALI0_E24959g, YALI0_E25003g, YALI0_E25223g, YALI0_E25652g, YALI0_E25762g, YALI0_E25982g, YALI0_E26367g, YALI0_E26499g, YALI0_E26763g, YALI0_E26873g, YALI0_E27027g, YALI0_E27137g, YALI0_E27181g, YALI0_E27676g, YALI0_E27874g, YALI0_E27940g, YALI0_E28336g, YALI0_E28534g, YALI0_E28548g,
YALI0_E28622g, YALI0_E28809g, YALI0_E28853g, YALI0_E28875g, YALI0_E29271g, YALI0_E29307g, YALI0_E29506g, YALI0_E29645g, YALI0_E29689g, YALI0_E29755g, YALI0_E29931g, YALI0_E30305g, YALI0_E30349g, YALI0_E30767g, YALI0_E30789g, YALI0_E30921g, YALI0_E31064g, YALI0_E31108g, YALI0_E31130g, YALI0_E31218g, YALI0_E31240g, YALI0_E31537g, YALI0_E31559g, YALI0_E31581g, YALI0_E31603g,
YALI0_E31669g, YALI0_E31911g, YALI0_E32285g, YALI0_E32329g, YALI0_E32417g, YALI0_E32571g, YALI0_E32769g, YALI0_E33517g, YALI0_E33539g, YALI0_E33583g, YALI0_E33627g, YALI0_E33913g, YALI0_E34199g, YALI0_E34221g, YALI0_E34287g, YALI0_E34331g, YALI0_E34397g, YALI0_E34463g, YALI0_E34507g, YALI0_E34727g, YALI0_E34947g, YALI0_F00154g, YALI0_F00176g, YALI0_F00242g, YALI0_F00462g,
YALI0_F00484g, YALI0_F00506g, YALI0_F00528g, YALI0_F00594g, YALI0_F00858g, YALI0_F00990g, YALI0_F01254g, YALI0_F01320g, YALI0_F01430g, YALI0_F01452g, YALI0_F01925g, YALI0_F01947g, YALI0_F01991g, YALI0_F02057g, YALI0_F02079g, YALI0_F02343g, YALI0_F02629g, YALI0_F03113g, YALI0_F03135g, YALI0_F03157g, YALI0_F03322g, YALI0_F03498g, YALI0_F03575g, YALI0_F03795g, YALI0_F04095g,
YALI0_F04356g, YALI0_F04598g, YALI0_F04620g, YALI0_F04686g, YALI0_F05016g, YALI0_F05786g, YALI0_F05962g, YALI0_F06094g, YALI0_F06182g, YALI0_F06248g, YALI0_F06358g, YALI0_F06424g, YALI0_F06776g, YALI0_F06842g, YALI0_F07128g, YALI0_F07535g, YALI0_F08063g, YALI0_F08085g, YALI0_F08107g, YALI0_F08129g, YALI0_F08165g, YALI0_F08327g, YALI0_F08349g, YALI0_F08371g, YALI0_F08789g,
YALI0_F08811g, YALI0_F08855g, YALI0_F09691g, YALI0_F09878g, YALI0_F10461g, YALI0_F10857g, YALI0_F11011g, YALI0_F11319g, YALI0_F11583g, YALI0_F12089g, YALI0_F12243g, YALI0_F12331g, YALI0_F12397g, YALI0_F12837g, YALI0_F13321g, YALI0_F13497g, YALI0_F13607g, YALI0_F13849g, YALI0_F14025g, YALI0_F14245g, YALI0_F14377g, YALI0_F14443g, YALI0_F14553g, YALI0_F14575g, YALI0_F15147g,
YALI0_F15609g, YALI0_F15763g, YALI0_F15807g, YALI0_F16511g, YALI0_F16599g, YALI0_F16665g, YALI0_F16687g, YALI0_F16731g, YALI0_F16918g, YALI0_F17160g, YALI0_F17754g, YALI0_F17886g, YALI0_F18084g, YALI0_F18128g, YALI0_F18216g, YALI0_F18788g, YALI0_F18920g, YALI0_F19052g, YALI0_F19096g, YALI0_F19316g, YALI0_F19404g, YALI0_F19426g, YALI0_F19536g, YALI0_F19734g, YALI0_F19822g,
YALI0_F19888g, YALI0_F20284g, YALI0_F20460g, YALI0_F20658g, YALI0_F21032g, YALI0_F21428g, YALI0_F21450g, YALI0_F21659g, YALI0_F21835g, YALI0_F21857g, YALI0_F21923g, YALI0_F22033g, YALI0_F22055g, YALI0_F22297g, YALI0_F22737g, YALI0_F22825g, YALI0_F22847g, YALI0_F23177g, YALI0_F23353g, YALI0_F23507g, YALI0_F23859g, YALI0_F23903g, YALI0_F24035g, YALI0_F24167g, YALI0_F24343g,
YALI0_F24519g, YALI0_F24981g, YALI0_F25069g, YALI0_F25465g, YALI0_F25575g, YALI0_F25597g, YALI0_F25685g, YALI0_F25707g, YALI0_F25795g, YALI0_F25817g, YALI0_F25839g, YALI0_F25861g, YALI0_F26455g, YALI0_F26499g, YALI0_F26565g, YALI0_F26785g, YALI0_F26917g, YALI0_F26961g, YALI0_F26983g, YALI0_F27027g, YALI0_F27093g, YALI0_F27203g, YALI0_F27225g, YALI0_F27445g, YALI0_F27687g,
YALI0_F27753g, YALI0_F28017g, YALI0_F28149g, YALI0_F28193g, YALI0_F28479g, YALI0_F28501g, YALI0_F28523g, YALI0_F28677g, YALI0_F28699g, YALI0_F29205g, YALI0_F29227g, YALI0_F29249g, YALI0_F29337g, YALI0_F29678g, YALI0_F29865g, YALI0_F30041g, YALI0_F30107g, YALI0_F30239g, YALI0_F30371g, YALI0_F30415g, YALI0_F30437g, YALI0_F30657g, YALI0_F30921g, YALI0_F30987g, YALI0_F31229g,
YALI0_F31405g, YALI0_F31471g, YALI0_F31537g, YALI0_F31581g, YALI0_F31603g, YALI0_F31713g, YALI0_F31735g, YALI0_F31867g, YALI0_F32065g

RNA-seq analysis - WT vs TF Deletion (indirect evidence; PMID 41042060). Strain PO1a. Condition: Grown in liquid YNB-GlcNAc medium (6.7 g/L yeast nitrogen base without amino acid, 1% GlcNAc) supplemented with 20 mg/L uracil at 30°C and collected at an OD600 of ~ 0.8. Transcription factor gene deletion. Genes positively regulated (632):
YALI0_A00198g, YALI0_A00396g, YALI0_A00440g, YALI0_A00781g, YALI0_A01111g, YALI0_A01782g, YALI0_A02310g, YALI0_A02585g, YALI0_A02607g, YALI0_A02783g, YALI0_A03003g, YALI0_A03091g, YALI0_A03421g, YALI0_A04345g, YALI0_A04631g, YALI0_A06765g, YALI0_A07667g, YALI0_A08063g, YALI0_A08107g, YALI0_A08217g, YALI0_A08668g, YALI0_A09042g, YALI0_A09449g, YALI0_A09790g, YALI0_A10010g,
YALI0_A10549g, YALI0_A10571g, YALI0_A10615g, YALI0_A10813g, YALI0_A11121g, YALI0_A11671g, YALI0_A11869g, YALI0_A12045g, YALI0_A12683g, YALI0_A13013g, YALI0_A13519g, YALI0_A14322g, YALI0_A14454g, YALI0_A14762g, YALI0_A15081g, YALI0_A15147g, YALI0_A15400g, YALI0_A15466g, YALI0_A16445g, YALI0_A16467g, YALI0_A16775g, YALI0_A16819g, YALI0_A17020g, YALI0_A17281g, YALI0_A17578g,
YALI0_A17600g, YALI0_A18634g, YALI0_A19448g, YALI0_A19888g, YALI0_A19910g, YALI0_A20394g, YALI0_A21010g, YALI0_A21098g, YALI0_A21153g, YALI0_A21373g, YALI0_A21461g, YALI0_B00924g, YALI0_B01144g, YALI0_B01760g, YALI0_B01826g, YALI0_B02156g, YALI0_B02244g, YALI0_B02398g, YALI0_B02772g, YALI0_B02852g, YALI0_B03366g, YALI0_B03960g, YALI0_B04092g, YALI0_B04202g, YALI0_B04620g,
YALI0_B04884g, YALI0_B05346g, YALI0_B05676g, YALI0_B05720g, YALI0_B05830g, YALI0_B05918g, YALI0_B06413g, YALI0_B06666g, YALI0_B06732g, YALI0_B07183g, YALI0_B07205g, YALI0_B07227g, YALI0_B07249g, YALI0_B08008g, YALI0_B08272g, YALI0_B08404g, YALI0_B08844g, YALI0_B08921g, YALI0_B09317g, YALI0_B09471g, YALI0_B09647g, YALI0_B09867g, YALI0_B09999g, YALI0_B10450g, YALI0_B10516g,
YALI0_B11594g, YALI0_B12408g, YALI0_B13090g, YALI0_B13728g, YALI0_B13772g, YALI0_B13948g, YALI0_B14102g, YALI0_B14355g, YALI0_B14399g, YALI0_B14575g, YALI0_B14663g, YALI0_B14729g, YALI0_B14795g, YALI0_B15202g, YALI0_B15224g, YALI0_B15422g, YALI0_B15774g, YALI0_B16038g, YALI0_B16126g, YALI0_B16434g, YALI0_B17380g, YALI0_B17402g, YALI0_B17688g, YALI0_B18370g, YALI0_B18392g,
YALI0_B18502g, YALI0_B18898g, YALI0_B18920g, YALI0_B19580g, YALI0_B19734g, YALI0_B19778g, YALI0_B19976g, YALI0_B20174g, YALI0_B20240g, YALI0_B20416g, YALI0_B20482g, YALI0_B20614g, YALI0_B20911g, YALI0_B21098g, YALI0_B21142g, YALI0_B21164g, YALI0_B21186g, YALI0_B21296g, YALI0_B21406g, YALI0_B21604g, YALI0_B21824g, YALI0_B21846g, YALI0_B21868g, YALI0_B22000g, YALI0_B22440g,
YALI0_B23430g, YALI0_C00231g, YALI0_C00649g, YALI0_C00781g, YALI0_C01111g, YALI0_C01177g, YALI0_C01221g, YALI0_C01397g, YALI0_C01411g, YALI0_C01826g, YALI0_C01859g, YALI0_C02233g, YALI0_C02453g, YALI0_C03443g, YALI0_C03465g, YALI0_C04323g, YALI0_C05104g, YALI0_C05467g, YALI0_C05489g, YALI0_C05621g, YALI0_C05753g, YALI0_C05797g, YALI0_C05863g, YALI0_C06512g, YALI0_C06600g,
YALI0_C07656g, YALI0_C07909g, YALI0_C08030g, YALI0_C08074g, YALI0_C09460g, YALI0_C09548g, YALI0_C09636g, YALI0_C09779g, YALI0_C10428g, YALI0_C10604g, YALI0_C10714g, YALI0_C10736g, YALI0_C10923g, YALI0_C11011g, YALI0_C11055g, YALI0_C11209g, YALI0_C11297g, YALI0_C11319g, YALI0_C11671g, YALI0_C11803g, YALI0_C11968g, YALI0_C12100g, YALI0_C12166g, YALI0_C12254g, YALI0_C12551g,
YALI0_C12617g, YALI0_C12947g, YALI0_C13112g, YALI0_C13354g, YALI0_C13442g, YALI0_C14344g, YALI0_C14696g, YALI0_C15466g, YALI0_C15829g, YALI0_C16368g, YALI0_C16434g, YALI0_C16456g, YALI0_C16621g, YALI0_C16753g, YALI0_C16907g, YALI0_C17017g, YALI0_C17039g, YALI0_C17193g, YALI0_C17237g, YALI0_C17567g, YALI0_C18029g, YALI0_C18073g, YALI0_C18183g, YALI0_C18535g, YALI0_C18689g,
YALI0_C18733g, YALI0_C19195g, YALI0_C19217g, YALI0_C19382g, YALI0_C19404g, YALI0_C20141g, YALI0_C20295g, YALI0_C20339g, YALI0_C20735g, YALI0_C20999g, YALI0_C21494g, YALI0_C21604g, YALI0_C21802g, YALI0_C21934g, YALI0_C21978g, YALI0_C22000g, YALI0_C22121g, YALI0_C22165g, YALI0_C22341g, YALI0_C23078g, YALI0_C23100g, YALI0_C23144g, YALI0_C23188g, YALI0_C24101g, YALI0_C24321g,
YALI0_C24398g, YALI0_D00429g, YALI0_D00451g, YALI0_D00495g, YALI0_D00649g, YALI0_D01243g, YALI0_D01287g, YALI0_D01980g, YALI0_D02068g, YALI0_D02123g, YALI0_D02893g, YALI0_D03597g, YALI0_D04312g, YALI0_D04554g, YALI0_D04884g, YALI0_D04895g, YALI0_D06083g, YALI0_D06589g, YALI0_D06611g, YALI0_D06710g, YALI0_D06930g, YALI0_D06974g, YALI0_D07084g, YALI0_D07304g, YALI0_D07568g,
YALI0_D07590g, YALI0_D07832g, YALI0_D08536g, YALI0_D08602g, YALI0_D08778g, YALI0_D09064g, YALI0_D09427g, YALI0_D09867g, YALI0_D09889g, YALI0_D09977g, YALI0_D10109g, YALI0_D10131g, YALI0_D10153g, YALI0_D10234g, YALI0_D10813g, YALI0_D10967g, YALI0_D11066g, YALI0_D11198g, YALI0_D11220g, YALI0_D11264g, YALI0_D11308g, YALI0_D11528g, YALI0_D11594g, YALI0_D11616g, YALI0_D11660g,
YALI0_D12364g, YALI0_D12474g, YALI0_D13442g, YALI0_D13860g, YALI0_D14322g, YALI0_D14608g, YALI0_D14762g, YALI0_D15114g, YALI0_D15400g, YALI0_D16269g, YALI0_D16599g, YALI0_D16775g, YALI0_D16940g, YALI0_D16962g, YALI0_D16984g, YALI0_D17028g, YALI0_D17072g, YALI0_D17086g, YALI0_D17094g, YALI0_D17160g, YALI0_D17556g, YALI0_D18084g, YALI0_D18381g, YALI0_D18546g, YALI0_D18920g,
YALI0_D18964g, YALI0_D19382g, YALI0_D19646g, YALI0_D19734g, YALI0_D19932g, YALI0_D20328g, YALI0_D20526g, YALI0_D20856g, YALI0_D20878g, YALI0_D20944g, YALI0_D21076g, YALI0_D21362g, YALI0_D21648g, YALI0_D21890g, YALI0_D21978g, YALI0_D22022g, YALI0_D22066g, YALI0_D22110g, YALI0_D22132g, YALI0_D22352g, YALI0_D22550g, YALI0_D22957g, YALI0_D23309g, YALI0_D23463g, YALI0_D23705g,
YALI0_D23771g, YALI0_D23815g, YALI0_D23947g, YALI0_D24057g, YALI0_D24145g, YALI0_D24728g, YALI0_D24816g, YALI0_D24860g, YALI0_D24992g, YALI0_D25454g, YALI0_D25542g, YALI0_D25718g, YALI0_D25894g, YALI0_D26191g, YALI0_D27214g, YALI0_D27236g, YALI0_E00308g, YALI0_E02024g, YALI0_E02090g, YALI0_E03740g, YALI0_E03784g, YALI0_E03960g, YALI0_E04070g, YALI0_E04202g, YALI0_E05049g,
YALI0_E05467g, YALI0_E05511g, YALI0_E05533g, YALI0_E05643g, YALI0_E05973g, YALI0_E06017g, YALI0_E06589g, YALI0_E07073g, YALI0_E07205g, YALI0_E07381g, YALI0_E07535g, YALI0_E07766g, YALI0_E07810g, YALI0_E08228g, YALI0_E08360g, YALI0_E08646g, YALI0_E09064g, YALI0_E09108g, YALI0_E09130g, YALI0_E09152g, YALI0_E09427g, YALI0_E09581g, YALI0_E09603g, YALI0_E09801g, YALI0_E10021g,
YALI0_E10065g, YALI0_E10131g, YALI0_E10285g, YALI0_E10857g, YALI0_E11121g, YALI0_E11605g, YALI0_E11671g, YALI0_E11715g, YALI0_E11913g, YALI0_E12067g, YALI0_E12133g, YALI0_E12177g, YALI0_E12419g, YALI0_E12463g, YALI0_E12507g, YALI0_E12529g, YALI0_E13211g, YALI0_E13299g, YALI0_E13321g, YALI0_E13464g, YALI0_E14080g, YALI0_E14146g, YALI0_E14487g, YALI0_E14707g, YALI0_E15246g,
YALI0_E15906g, YALI0_E15994g, YALI0_E16126g, YALI0_E16500g, YALI0_E17391g, YALI0_E17545g, YALI0_E17633g, YALI0_E17831g, YALI0_E18051g, YALI0_E18238g, YALI0_E18568g, YALI0_E18634g, YALI0_E18986g, YALI0_E19184g, YALI0_E19272g, YALI0_E19448g, YALI0_E19492g, YALI0_E19767g, YALI0_E19811g, YALI0_E20603g, YALI0_E20735g, YALI0_E21109g, YALI0_E21175g, YALI0_E21307g, YALI0_E21373g,
YALI0_E21472g, YALI0_E21549g, YALI0_E21758g, YALI0_E22902g, YALI0_E23045g, YALI0_E23738g, YALI0_E23991g, YALI0_E24167g, YALI0_E24189g, YALI0_E24299g, YALI0_E25091g, YALI0_E26433g, YALI0_E26686g, YALI0_E26939g, YALI0_E27764g, YALI0_E28237g, YALI0_E28259g, YALI0_E28721g, YALI0_E28985g, YALI0_E29535g, YALI0_E29975g, YALI0_E30745g, YALI0_E31493g, YALI0_E31713g, YALI0_E31845g,
YALI0_E32131g, YALI0_E32542g, YALI0_E32681g, YALI0_E32703g, YALI0_E32813g, YALI0_E32989g, YALI0_E33253g, YALI0_E33429g, YALI0_E33451g, YALI0_E33693g, YALI0_E33759g, YALI0_E33803g, YALI0_E34441g, YALI0_E34749g, YALI0_F00374g, YALI0_F00682g, YALI0_F01166g, YALI0_F01386g, YALI0_F01408g, YALI0_F01584g, YALI0_F01606g, YALI0_F01628g, YALI0_F01650g, YALI0_F02211g, YALI0_F02255g,
YALI0_F02761g, YALI0_F02783g, YALI0_F03003g, YALI0_F03454g, YALI0_F03949g, YALI0_F04169g, YALI0_F04290g, YALI0_F04466g, YALI0_F04774g, YALI0_F05214g, YALI0_F05324g, YALI0_F05346g, YALI0_F05654g, YALI0_F05720g, YALI0_F05852g, YALI0_F06556g, YALI0_F06688g, YALI0_F06710g, YALI0_F07216g, YALI0_F07260g, YALI0_F07623g, YALI0_F07689g, YALI0_F07733g, YALI0_F08415g, YALI0_F08965g,
YALI0_F09053g, YALI0_F09251g, YALI0_F09273g, YALI0_F09559g, YALI0_F09625g, YALI0_F09944g, YALI0_F09988g, YALI0_F10054g, YALI0_F10197g, YALI0_F10219g, YALI0_F10439g, YALI0_F10769g, YALI0_F11033g, YALI0_F11253g, YALI0_F11297g, YALI0_F11429g, YALI0_F11473g, YALI0_F11605g, YALI0_F11616g, YALI0_F11627g, YALI0_F11671g, YALI0_F11737g, YALI0_F11759g, YALI0_F12045g, YALI0_F12155g,
YALI0_F12353g, YALI0_F13013g, YALI0_F13035g, YALI0_F13354g, YALI0_F13387g, YALI0_F13409g, YALI0_F13937g, YALI0_F13959g, YALI0_F14069g, YALI0_F14091g, YALI0_F14421g, YALI0_F14641g, YALI0_F14795g, YALI0_F15983g, YALI0_F16357g, YALI0_F16401g, YALI0_F17028g, YALI0_F17182g, YALI0_F17798g, YALI0_F18194g, YALI0_F18282g, YALI0_F18304g, YALI0_F18568g, YALI0_F18590g, YALI0_F18964g,
YALI0_F19140g, YALI0_F19162g, YALI0_F19492g, YALI0_F20152g, YALI0_F20174g, YALI0_F20790g, YALI0_F20966g, YALI0_F21406g, YALI0_F22187g, YALI0_F22209g, YALI0_F22319g, YALI0_F22363g, YALI0_F22367g, YALI0_F22693g, YALI0_F23441g, YALI0_F23551g, YALI0_F23595g, YALI0_F23639g, YALI0_F23749g, YALI0_F23991g, YALI0_F24072g, YALI0_F24101g, YALI0_F24255g, YALI0_F24277g, YALI0_F24409g,
YALI0_F24431g, YALI0_F24453g, YALI0_F24937g, YALI0_F25333g, YALI0_F25487g, YALI0_F25751g, YALI0_F25773g, YALI0_F25905g, YALI0_F26081g, YALI0_F26125g, YALI0_F26191g, YALI0_F26675g, YALI0_F26719g, YALI0_F26807g, YALI0_F27247g, YALI0_F27313g, YALI0_F27423g, YALI0_F27973g, YALI0_F28457g, YALI0_F28765g, YALI0_F29139g, YALI0_F29161g, YALI0_F29491g, YALI0_F29909g, YALI0_F29975g,
YALI0_F30151g, YALI0_F30327g, YALI0_F30613g, YALI0_F30701g, YALI0_F30899g, YALI0_F31020g, YALI0_F31647g
